A KEGG reference pathway (all organisms)

Compounds:
  Thiopental (C07521)
  Bicuculline (C09364)
  Picrotoxinin (C09529)

This pathway is GABA-A receptor agonists/antagonists.
KEGG reference pathway map07230
Class: Pathway map
